Organism: Homo sapiens

Receptors in cell-cell communication lists:
ADAM23 (Disintegrin and metalloproteinase domain-containing protein 23): listed by ConnectomeDB2025, LIANA consensus, NicheNet v2, connectomeDB2020; secreted ligand; inferred from the human pair; PMID 20220021, 18974846
ADAM22 (Disintegrin and metalloproteinase domain-containing protein 22): listed by ConnectomeDB2025, LIANA consensus, connectomeDB2020; secreted ligand; inferred from the human pair; PMID 20220021, 18974846
ADAM11 (Disintegrin and metalloproteinase domain-containing protein 11): listed by ConnectomeDB2025, connectomeDB2020; secreted ligand; inferred from the human pair; PMID 20220021, 18974846

Ligand: LGI4
Protein name: Leucine-rich repeat LGI family member 4